MNXR184766: reaction in the MetaNetX namespace

Reaction: a reduced two electron carrier (MNXM36) + 4-hydroxy-4-(4-hydroxy-3-methoxyphenyl)-tetrahydrofuro[3,4-c]furan-1-one (MNXM818888) = 4-(4-hydroxy-3-methoxyphenyl)-tetrahydro-3H-furo[3,4-c]furan-1-one (MNXM818886) + Acceptor (MNXM8975) + H2O (WATER)
Not balanced or not checked.
Compounds:
- a reduced two electron carrier (MNXM36; metacycM:Donor-H2), H4*, charge 0, SMILES [H][*]([H])([H])[H]
- 4-hydroxy-4-(4-hydroxy-3-methoxyphenyl)-tetrahydrofuro[3,4-c]furan-1-one (MNXM818888; metacycM:CPD-20979), C13H14O6, charge 0, SMILES COC1=C(O)C=CC(C2(O)OCC3C(=O)OCC32)=C1
- 4-(4-hydroxy-3-methoxyphenyl)-tetrahydro-3H-furo[3,4-c]furan-1-one (MNXM818886; metacycM:CPD-20977), C13H14O5, charge 0, SMILES COC1=C(O)C=CC(C2OCC3C(=O)OCC32)=C1
- Acceptor (MNXM8975; keggC:C00028)
- H2O (WATER; mnx:WATER), H2O, charge 0, SMILES [H]O[H]

The same reaction in each source database:
- MetaCyc RXN-19411: 4-(4-hydroxy-3-methoxyphenyl)-tetrahydro-3H-furo[3,4-c]furan-1-one + H2O + an oxidized electron carrier => 4-hydroxy-4-(4-hydroxy-3-methoxyphenyl)-tetrahydrofuro[3,4-c]furan-1-one + a reduced two electron carrier
- ModelSEED rxn42721: H2O + Acceptor + 4-(4-hydroxy-3-methoxyphenyl)-tetrahydro-3H-furo[3,4-c]furan-1-one = Donor-H2 + 4-hydroxy-4-(4-hydroxy-3-methoxyphenyl)-tetrahydrofuro[3,4-c]furan-1-one
